Organism: Homo sapiens

Regulation collected from pathway and interaction resources:
1. ZEB1 (Zinc finger E-box-binding homeobox 1) represses transcription of [this gene product] [TransmiR; PMID 18829540, 22384255, 22908280, 24123265, 25178837, 27456471]
2. EZH2 (Histone-lysine N-methyltransferase EZH2) represses transcription of [this gene product] [TransmiR; PMID 25017995, 25264103, 25542019]
3. HDAC2 (Histone deacetylase 2) represses transcription of [this gene product] [TransmiR; PMID 23975430, 25791170]
4. SNAI2 (Zinc finger protein SNAI2) represses transcription of [this gene product] [TransmiR; PMID 22370643, 23447531]
5. TP53 (Cellular tumor antigen p53) induces transcription of [this gene product] [TransmiR; PMID 21336307, 21518799]
6. ZEB2 (Zinc finger E-box-binding homeobox 2) represses transcription of [this gene product] [TransmiR; PMID 18829540, 22908280]
7. AKT2 (RAC-beta serine/threonine-protein kinase) regulates transcription of [this gene product] [TransmiR; PMID 22809628]
8. ASCL2 (Achaete-scute homolog 2) represses transcription of [this gene product] [TransmiR; PMID 25371200]
9. BMI1 (Polycomb complex protein BMI-1) represses transcription of [this gene product] [TransmiR; PMID 27105531]
10. BMP4 (Bone morphogenetic protein 4) induces transcription of [this gene product] [TransmiR; PMID 20621051]
11. EED (Polycomb protein EED) represses transcription of [this gene product] [TransmiR; PMID 25264103]
12. EHMT2 (Histone-lysine N-methyltransferase EHMT2) represses transcription of [this gene product] [TransmiR; PMID 25840984]
13. EP300 (Histone acetyltransferase p300) represses transcription of [this gene product] [TransmiR; PMID 22384255]
14. ERG (Transcriptional regulator ERG) represses transcription of [this gene product] [TransmiR; PMID 24186205]
15. FOXM1 (Forkhead box protein M1) represses transcription of [this gene product] [TransmiR; PMID 24918286]
16. GATA3 (Trans-acting T-cell-specific transcription factor GATA-3) represses transcription of [this gene product] [TransmiR; PMID 21403400]
17. GEMIN2 (Gem-associated protein 2) represses transcription of [this gene product] [TransmiR; PMID 18829540]
18. GRHL2 (Grainyhead-like protein 2 homolog) induces transcription of [this gene product] [TransmiR; PMID 26933170]
19. HNF4A (Hepatocyte nuclear factor 4-alpha) induces transcription of [this gene product] [TransmiR; PMID 24766136]
20. JUN (Transcription factor Jun) represses transcription of [this gene product] [TransmiR; PMID 27550813]
21. KAT2B (Histone acetyltransferase KAT2B) represses transcription of [this gene product] [TransmiR; PMID 22384255]
22. KDM1A (Lysine-specific histone demethylase 1A) represses transcription of [this gene product] [TransmiR; PMID 25791170]
23. KDM5B (Lysine-specific demethylase 5B) represses transcription of [this gene product] [TransmiR; PMID 23759590]
24. KLF4 (Krueppel-like factor 4) regulates transcription of [this gene product] [TransmiR; PMID 25791170]
25. KLF5 (Krueppel-like factor 5) induces transcription of [this gene product] [TransmiR; PMID 24126055]
26. LIN28A (Protein lin-28 homolog A) represses transcription of [this gene product] [TransmiR; PMID 19703396]
27. MUC1 (Mucin-1) represses transcription of [this gene product] [TransmiR; PMID 24143167]
28. MYB (Transcriptional activator Myb) induces transcription of [this gene product] [TransmiR; PMID 24067373]
29. MYC (Myc proto-oncogene protein) induces transcription of [this gene product] [TransmiR; PMID 28029649]
30. NCOR1 (Nuclear receptor corepressor 1) represses transcription of [this gene product] [TransmiR; PMID 25791170]
31. NFE2L2 (Nuclear factor erythroid 2-related factor 2) regulates transcription of [this gene product] [TransmiR; PMID 22581777]
32. NR5A2 (Nuclear receptor subfamily 5 group A member 2) induces transcription of [this gene product] [TransmiR; PMID 22100809]
33. PELP1 (Proline-, glutamic acid- and leucine-rich protein 1) represses transcription of [this gene product] [TransmiR; PMID 23975430]
34. PLK1 (Serine/threonine-protein kinase PLK1) represses transcription of [this gene product] [TransmiR; PMID 25505268]
35. PPARA (Peroxisome proliferator-activated receptor alpha) induces transcription of [this gene product] [TransmiR; PMID 22100809]
36. SCAF11 (Protein SCAF11) represses transcription of [this gene product] [TransmiR; PMID 18829540]
37. SIX1 (Homeobox protein SIX1) represses transcription of [this gene product] [TransmiR; PMID 22286765]
38. SNAI1 (Zinc finger protein SNAI1) represses transcription of [this gene product] [TransmiR; PMID 25178837]
39. SOX2 (Transcription factor SOX-2) represses transcription of [this gene product] [TransmiR; PMID 24658157]
40. SP1 (Transcription factor Sp1) represses transcription of [this gene product] [TransmiR; PMID 27550813]
41. SPRR2A (Small proline-rich protein 2A) represses transcription of [this gene product] [TransmiR; PMID 24123265]
42. STAT3 (Signal transducer and activator of transcription 3) represses transcription of [this gene product] [TransmiR; PMID 25840984]
43. TGFB1 (Transforming growth factor beta-1 proprotein) represses transcription of [this gene product] [TransmiR; PMID 18698484]
44. TWIST1 (Twist-related protein 1) represses transcription of [this gene product] [TransmiR; PMID 20473948]
45. UBE2I (SUMO-conjugating enzyme UBC9) represses transcription of [this gene product] [TransmiR; PMID 25791170]

Target: hsa-miR-200c-5p
Identifier: MIMAT0004657